ModelSEED biochemistry: compounds

2-Methylisoborneol (cpd21476): formula C11H20O, charge 0, mass 168.0; SMILES CC1(C)C2CCC1(C)[C@](C)(O)C2; InChIKey LFYXNXGVLGKVCJ-BOBPJJCASA-N; synonyms 1,2,7,7-Tetramethyl-exo-bicycloheptan-2-ol; 1,2,7,7-tetramethylbicyclo[2.2.1]heptan-2-ol; 2 methylisoborneol; 2-bornanol, 2-methyl-; 3,4,7,7-tetramethylbicyclo[2.2.1]heptan-3-ol; bicyclo(2.2.1)heptan-2-ol, 1,2,7,7-tetramethyl-, exo-; KEGG C20243; MetaCyc CPD-14016; reaction: H2O + (E)-2-Methylgeranyl diphosphate => PPi + 2-Methylisoborneol (rxn16819)
(+)-beta-Pinene (cpd21477): formula C10H16, charge 0, mass 136.0; SMILES C=C1CC[C@@H]2C[C@H]1C2(C)C; InChIKey WTARULDDTDQWMU-RKDXNWHRSA-N; synonyms (1R,5R)-6,6-Dimethyl-2-methylenebicyclo[3.1.1]hept-2-ene; (1R,5R)-6,6-dimethyl-2-methylidenebicyclo[3.1.1]heptane; (1R,5R)-beta-pinene; (1R,5R)-pin-2(10)-ene; KEGG C20244; MetaCyc CPD-8755; ChEBI 50026; reaction: Geranyldiphosphate => PPi + (+)-beta-Pinene (rxn16821)
UDP-N-acetyl-D-glucosamine 3'-phosphate (cpd21478): formula C17H24N3O20P3, charge -4, mass 687.0; SMILES CC(=O)N[C@H]1[C@@H](OP(=O)([O-])OP(=O)([O-])OC[C@H]2O[C@@H](n3ccc(=O)[nH]c3=O)[C@H](O)[C@@H]2O)O[C@H](CO)[C@@H](O)[C@@H]1OP(=O)([O-])[O-]; InChIKey OGVYJNPFVHQJJS-CFRASDGPSA-J; synonyms UDP-N-acetyl-alpha-D-glucosamine 3'-phosphate; UDP-N-acetyl-alpha-D-glucosamine 3-phosphate; UNAG-3P; KEGG C20245; MetaCyc CPD-14021; ChEBI 64353; reaction: ATP + UDP-N-acetylglucosamine <=> ADP + H+ + UDP-N-acetyl-D-glucosamine 3'-phosphate (rxn16793)
Mertansine (cpd21489): formula C35H48ClN3O10S, charge 0, mass 737.0; SMILES COc1cc2cc(c1Cl)N(C)C(=O)C[C@@H](OC(=O)[C@H](C)N(C)C(=O)CCS)[C@]1(C)OC1[C@H](C)[C@@H]1C[C@@](O)(NC(=O)O1)[C@H](OC)/C=C\C=C(/C)C2; InChIKey ANZJBCHSOXCCRQ-GCRZMMRQSA-N; synonyms DM 1; KEGG C20259
Zerumbone (cpd21492): formula C15H22O, charge 0, mass 218.0; SMILES C/C1=C\CC(C)(C)/C=C/C(=O)/C(C)=C/CC1; InChIKey GIHNTRQPEMKFKO-SKTNYSRSSA-N; synonyms (2E,6E,10E)-2,6,9,9-tetramethylcycloundeca-2,6,10-trien-1-one; (E,E,E)-2,6,9,9-tetramethyl-2,6,10-cycloundecatrien-1-one; 2E,6E,9E-humulatrien-8-one; KEGG C20262; MetaCyc CPD-11421; ChEBI 63892; reaction: NAD + 10-Hydroxy-alpha-humulene <=> NADH + H+ + Zerumbone (rxn16834)
L-threo-Tetrahydrobiopterin (cpd21494): formula C9H15N5O3, charge 0, mass 241.0; SMILES C[C@H](O)[C@@H](O)C1CNc2nc(N)[nH]c(=O)c2N1; InChIKey FNKQXYHWGSIFBK-QERKPNDOSA-N; KEGG C20264; reaction: 2 NADP + L-threo-Tetrahydrobiopterin <=> 2 NADPH + 2 H+ + 6-Pyruvoyltetrahydropterin (rxn16836)
AMD 070 (cpd21496): formula C21H29N5, charge 2, mass 349.0; SMILES [NH3+]CCCC[NH+](Cc1nc2ccccc2[nH]1)[C@H]1CCCc2cccnc21; InChIKey WVLHHLRVNDMIAR-IBGZPJMESA-P; KEGG C20266
Combretastatin A-4 (cpd21498): formula C18H20O5, charge 0, mass 316.0; SMILES COc1ccc(/C=C\c2cc(OC)c(OC)c(OC)c2)cc1O; InChIKey HVXBOLULGPECHP-WAYWQWQTSA-N; synonyms Combretastatin A4; KEGG C20268
Eugenol quinone methide (cpd21499): formula C10H10O2, charge 0, mass 162.0; SMILES C=C/C=C1\C=CC(=O)C(OC)=C1; InChIKey CDFKJSCCQGJMHM-XBXARRHUSA-N; KEGG C20269
DS 3 (cpd21515): KEGG G00018; reaction: 2 CMP-N-acetylneuraminate + (Gal)2(GlcNAc)4(LFuc)1(Man)3(Asn)1 <=> 2 CMP + DS 3 (rxn39580)
(GlcNAc)5(Man)3(Asn)1 (cpd21516): KEGG G00019; reaction: UDP-N-acetylglucosamine + (GlcNAc)4(Man)3(Asn)1 <=> UDP + (GlcNAc)5(Man)3(Asn)1 (rxn39576)
(GlcNAc)7(Man)3(Asn)1 (cpd21519): KEGG G00022; reaction: UDP-N-acetylglucosamine + (GlcNAc)6(Man)3(Asn)1 <=> UDP + (GlcNAc)7(Man)3(Asn)1 (rxn39582)
(Gal)1(GalNAc)1(Neu5Ac)2(Ser/Thr)1 (cpd21523): KEGG G00027; reaction: CMP-N-acetylneuraminate + (Gal)1(GalNAc)1(Neu5Ac)1(Ser/Thr)1 <=> CMP + (Gal)1(GalNAc)1(Neu5Ac)2(Ser/Thr)1 (rxn39527)
(GalNAc)1(GlcNAc)2(Ser/Thr)1 (cpd21525): KEGG G00029; reaction: UDP-N-acetylglucosamine + (GalNAc)1(GlcNAc)1(Ser/Thr)1 <=> UDP + (GalNAc)1(GlcNAc)2(Ser/Thr)1 (rxn39528)
(Gal)1(GalNAc)1(GlcNAc)1(Ser/Thr)1 (cpd21527): KEGG G00032; reaction: UDP-galactose + (GalNAc)1(GlcNAc)1(Ser/Thr)1 <=> UDP + (Gal)1(GalNAc)1(GlcNAc)1(Ser/Thr)1 (rxn39844)
Sialyl-Tn antigen (cpd21528): KEGG G00035; reaction: CMP-N-acetylneuraminate + Tn antigen <=> CMP + Sialyl-Tn antigen (rxn39524)
(Gal)3(Glc)1(GlcNAc)1(LFuc)2(Cer)1 (cpd21532): KEGG G00040; reaction: GDP-L-fucose + Type IB glycolipid <=> GDP + (Gal)3(Glc)1(GlcNAc)1(LFuc)2(Cer)1 (rxn39628)
(Gal)2(GalNAc)1(Glc)1(GlcNAc)1(LFuc)2(Cer)1 (cpd21534): KEGG G00043; reaction: GDP-L-fucose + Type IA glycolipid <=> GDP + (Gal)2(GalNAc)1(Glc)1(GlcNAc)1(LFuc)2(Cer)1 (rxn39626)
IV2Fuc,III4Fuc-Lc4Cer (cpd21536): synonyms IV2-a-Fuc,III4-a-Fuc-Lc4Cer; Leb glycolipid; KEGG G00045; reaction: GDP-L-fucose + IV2Fuc-Lc4Cer <=> GDP + IV2Fuc,III4Fuc-Lc4Cer (rxn39627)
Fuc-Lc4Cer (cpd21537): synonyms III4-a-Fuc-Lc4Cer; Lea glycolipid; KEGG G00046; reaction: GDP-L-fucose + Lc4Cer <=> GDP + Fuc-Lc4Cer (rxn39624)
Fuc-3'-isoLM1 (cpd21539): synonyms IV3-a-Neu5Ac,III4-a-Fuc-Lc4Cer; KEGG G00048; reaction: GDP-L-fucose + 3'-isoLM1 <=> GDP + Fuc-3'-isoLM1 (rxn39629)
III3,IV2Fuc-nLc4Cer (cpd21544): synonyms IV2-a-Fuc,III3-a-Fuc-nLc4Cer; Ley glycolipid; KEGG G00056; reaction: GDP-L-fucose + IV2Fuc-nLc4Cer <=> GDP + III3,IV2Fuc-nLc4Cer (rxn39605)
Type IIIA glycolipid (cpd21547): KEGG G00059; reaction: UDP-N-acetyl-D-galactosamine + Type IIIH glycolipid <=> UDP + Type IIIA glycolipid (rxn39647)
Sialyl-6-paragloboside (cpd21549): synonyms 6'-LM1; IV6-a-Neu5Ac-nLc4Cer; KEGG G00061; reaction: CMP-N-acetylneuraminate + Lc4Cer <=> CMP + Sialyl-6-paragloboside (rxn39655)
IV3NeuAc,III3Fuc-nLc4Cer (cpd21551): synonyms IV3-a-NeuAc,III3-a-Fuc-nLc4Cer; KEGG G00063; reaction: GDP-L-fucose + Sialyl-3-paragloboside <=> GDP + IV3NeuAc,III3Fuc-nLc4Cer (rxn39599)
3',8'-LD1 (cpd21552): KEGG G00064; reaction: CMP-N-acetylneuraminate + Sialyl-3-paragloboside <=> CMP + 3',8'-LD1 (rxn39592)
Type IIIAb (cpd21561): KEGG G00075; reaction: UDP-N-acetyl-D-galactosamine + (Gal)4(GalNAc)1(Glc)1(GlcNAc)2(LFuc)2(Cer)1 <=> UDP + Type IIIAb (rxn39644)
(Gal)3(Glc)1(GlcNAc)2(LFuc)3(Cer)1 (cpd21567): KEGG G00082; reaction: GDP-L-fucose + (Gal)3(Glc)1(GlcNAc)2(LFuc)2(Cer)1 <=> GDP + (Gal)3(Glc)1(GlcNAc)2(LFuc)3(Cer)1 (rxn39660)
(Gal)4(Glc)1(GlcNAc)2(LFuc)1(Cer)1 (cpd21568): KEGG G00083; reaction: UDP-galactose + VI2Fuc-nLc6 <=> UDP + (Gal)4(Glc)1(GlcNAc)2(LFuc)1(Cer)1 (rxn39643)
(Gal)4(Glc)1(GlcNAc)3(LFuc)3(Cer)1 (cpd21571): KEGG G00086; reaction: GDP-L-fucose + (Gal)4(Glc)1(GlcNAc)3(LFuc)2(Cer)1 <=> GDP + (Gal)4(Glc)1(GlcNAc)3(LFuc)3(Cer)1 (rxn39659)
VI6NeuAc-nLc6Cer (cpd21572): KEGG G00087; reaction: CMP-N-acetylneuraminate + nLc6Cer <=> CMP + VI6NeuAc-nLc6Cer (rxn39656)
VI3NeuAc-nLc6Cer (cpd21573): KEGG G00088; reaction: CMP-N-acetylneuraminate + nLc6Cer <=> CMP + VI3NeuAc-nLc6Cer (rxn39594)
V3Fuc,III3Fuc-nLc6Cer (cpd21575): KEGG G00090; reaction: GDP-L-fucose + V3Fuc-nLc6Cer <=> GDP + V3Fuc,III3Fuc-nLc6Cer (rxn39657)
(Gal)3(Glc)1(GlcNAc)2(LFuc)1(Neu5Ac)1(Cer)1 (cpd21576): KEGG G00091; reaction: CMP-N-acetylneuraminate + V3Fuc-nLc6Cer <=> CMP + (Gal)3(Glc)1(GlcNAc)2(LFuc)1(Neu5Ac)1(Cer)1 (rxn39663)
Monosialylgalactosylgloboside (cpd21580): synonyms MSGG; Monosialyl-Gb5; SSEA-4; V3NeuAc-Gb5Cer; KEGG G00098; reaction: CMP-N-acetylneuraminate + Galactosylgloboside <=> CMP + Monosialylgalactosylgloboside (rxn39564)
(Gal)4(GalNAc)1(Glc)1(GlcNAc)1(LFuc)1(Cer)1 (cpd21584): KEGG G00104; reaction: GDP-L-fucose + (Gal)4(GalNAc)1(Glc)1(GlcNAc)1(Cer)1 <=> GDP + (Gal)4(GalNAc)1(Glc)1(GlcNAc)1(LFuc)1(Cer)1 (rxn39517)
GP1c (cpd21590): KEGG G00122; reaction: CMP-N-acetylneuraminate + GQ1c <=> CMP + GP1c (rxn39554)
GD1c (cpd21592): KEGG G00126; reaction: CMP-N-acetylneuraminate + GM1b <=> CMP + GD1c (rxn39556)
GT1aalpha (cpd21593): KEGG G00128; reaction: CMP-N-acetylneuraminate + GD1a <=> CMP + GT1aalpha (rxn39547)
GQ1balpha (cpd21594): KEGG G00129; reaction: CMP-N-acetylneuraminate + GT1b <=> CMP + GQ1balpha (rxn39550)
(GlcN)1(Ino(acyl)-P)1(Man)4(EtN)3(P)3 (cpd21604): KEGG G00151; reaction: Phosphatidylethanolamine + (GlcN)1(Ino(acyl)-P)1(Man)4(EtN)2(P)2 <=> 1,2-Diacyl-sn-glycerol + (GlcN)1(Ino(acyl)-P)1(Man)4(EtN)3(P)3 (rxn39533)
(Gal)2(GalNAc)3(GlcA)3(Xyl)1(Ser)1 (cpd21612): KEGG G00161; reaction: UDP-N-acetyl-D-galactosamine + (Gal)2(GalNAc)2(GlcA)3(Xyl)1 <=> UDP + (Gal)2(GalNAc)3(GlcA)3(Xyl)1(Ser)1 (rxn39543)
Fucosyl-GM1 (cpd21616): KEGG G00166; reaction: GDP-L-fucose + GM1 <=> GDP + Fucosyl-GM1 (rxn39546)
(Man)4 (cpd21618): KEGG G00172; reaction: UDP-N-acetylglucosamine + (Man)4 <=> UDP + (GlcNAc)1(Man)4 (rxn39587)
(Gal)2(Glc)1(GlcNAc)2(Cer)1 (cpd21619): KEGG G00174; reaction: UDP-N-acetylglucosamine + Lc4Cer <=> UDP + (Gal)2(Glc)1(GlcNAc)2(Cer)1 (rxn39586)
(Gal)1(GalNAc)1(Glc)1(Neu5Ac)1(Cer)1 (cpd21620): KEGG G00176; reaction: UDP-N-acetyl-D-galactosamine + GM3 <=> UDP + (Gal)1(GalNAc)1(Glc)1(Neu5Ac)1(Cer)1 (rxn39585)
(GlcNAc)1(ManNAc)1(PP-Und)1 (cpd21621): KEGG G00177; reaction: UDP-N-acetyl-D-mannosamine + Undecaprenyl diphospho N-acetyl-glucosamine <=> UDP + (GlcNAc)1(ManNAc)1(PP-Und)1 (rxn39612)
(GlcNAc)4(LFuc)1(Man)3(Asn)1 (cpd21622): KEGG G00178; reaction: GDP-L-fucose + (GlcNAc)4(Man)3(Asn)1 <=> GDP + (GlcNAc)4(LFuc)1(Man)3(Asn)1 (rxn31713)
(Gal)1(GalNAc)1(GlcNAc)2 (cpd21625): KEGG G00209; reaction: UDP-N-acetylglucosamine + (Gal)1(GalNAc)1(GlcNAc)1(Ser/Thr)1 <=> UDP + (Gal)1(GalNAc)1(GlcNAc)2 (rxn39514)
(Gal)1(GlcNAc)1(Neu5Ac)1 (cpd21627): KEGG G00255; reaction: CMP-N-acetylneuraminate + N-Acetyllactosamine <=> CMP + (Gal)1(GlcNAc)1(Neu5Ac)1 (rxn39641)
Linear B type 2 trisaccharide (cpd21628): KEGG G00304; reaction: UDP-galactose + N-Acetyllactosamine <=> UDP + Linear B type 2 trisaccharide (rxn39619)
(GlcNAc)1(Man)3 (cpd21629): KEGG G00309; reaction: H2O + (GlcNAc)1(Man)3 <=> D-Mannose + (GlcNAc)1(Man)2 (rxn39919)
(GlcNAc)1(Man)2 (cpd21630): KEGG G00319; reaction: H2O + (GlcNAc)1(Man)3 <=> D-Mannose + (GlcNAc)1(Man)2 (rxn39919)
3'-LM1-NeuGc (cpd21631): KEGG G00332; reaction: H2O + 3'-LM1-NeuGc <=> Ceramide + nLc4 (rxn39680)
(GlcNAc)4(Man)3 (cpd21632): KEGG G00388; reaction: UDP-N-acetyl-D-galactosamine + (GlcNAc)4(Man)3 <=> UDP + (GalNAc)1(GlcNAc)4(Man)3 (rxn39831)
PA5 (cpd21633): KEGG G00393; reaction: CMP-N-acetylneuraminate + PA5 <=> CMP + PA6 (rxn39518)
(GlcNAc)1(Man)2 (cpd21635): KEGG G00595; reaction: H2O + (GlcNAc)1(Man)2 <=> D-Mannose + (GlcNAc)1(Man)1 (rxn31549)
(GalNAc)2(GlcNAc)4(Man)3 (cpd21636): KEGG G00704; reaction: UDP-N-acetyl-D-galactosamine + (GalNAc)1(GlcNAc)4(Man)3 <=> UDP + (GalNAc)2(GlcNAc)4(Man)3 (rxn39832)
Sda antigen (cpd21637): KEGG G00736; reaction: UDP-N-acetyl-D-galactosamine + Sda antigen - related compound <=> UDP + Sda antigen (rxn39830)
PA4 (cpd21638): KEGG G00837; reaction: CMP-N-acetylneuraminate + PA4 <=> CMP + PA6 (rxn39519)
Sda antigen - related compound (cpd21639): KEGG G00850; reaction: UDP-N-acetyl-D-galactosamine + Sda antigen - related compound <=> UDP + Sda antigen (rxn39830)
(GlcNAc)1(Man)1 (cpd21640): KEGG G00971; reaction: H2O + (GlcNAc)1(Man)2 <=> D-Mannose + (GlcNAc)1(Man)1 (rxn31549)
McOse3Cer (cpd21641): KEGG G01491; reaction: H2O + McOse3Cer <=> Galactose + LacCer (rxn39615)
(Fruf)1(Gal)2(Glc)1 (cpd21642): KEGG G01504; reaction: 2 Melitose <=> Sucrose + (Fruf)1(Gal)2(Glc)1 (rxn39616)
(Glc)1(Man)1 (cpd21643): KEGG G01630; reaction: CELB <=> (Glc)1(Man)1 (rxn39672)
(GlcNAc)2(Man)9(Asn)1 (cpd21644): KEGG G01813; reaction: GDP-mannose + (GlcNAc)2(Man)8(Asn)1 <=> GDP + (GlcNAc)2(Man)9(Asn)1 (rxn39916)
(Gal)2(GlcNAc)2(S)3 (cpd21645): KEGG G01941; reaction: UDP-N-acetyl-D-galactosamine + (Gal)2(GlcNAc)2(S)3 <=> UDP + (Gal)2(GlcNAc)3(S)3 (rxn39835)
(Gal)2(GlcNAc)2(S)2 (cpd21646): KEGG G01977; reaction: UDP-N-acetyl-D-galactosamine + (Gal)2(GlcNAc)2(S)2 <=> UDP + (Gal)2(GlcNAc)3(S)2 (rxn39834)
(Gal)2(GalNAc)1(GlcNAc)1 (cpd21647): KEGG G02047; reaction: 2 UDP-N-acetylglucosamine + (Gal)2(GalNAc)1(GlcNAc)1 <=> 2 UDP + (Gal)2(GalNAc)1(GlcNAc)3 (rxn39790)
(Fruf)2(Glc)1 (cpd21648): KEGG G02515; reaction: 2 Sucrose <=> D-Glucose + (Fruf)2(Glc)1 (rxn39614)
(GalA)2 (cpd21649): KEGG G02614; reaction: H2O + 2 Pectate <=> (GalA)2 (rxn39667)